DNAAF4 (dyslexia susceptibility 1 candidate 1)
Signalling relations curated in SPIKE. Organism: Homo sapiens.

- Interacts with: GABARAPL2 [PMID 20562859]; GABARAP [PMID 20562859]; NELFB (Y2H) [PMID 14667819]; NCOR1 (Y2H) [PMID 14667819]; GABARAPL1 [PMID 20562859]